has protein substrates
Organism: Homo sapiens
Source: Phosphatome, flag

Members (105):
1. ACP3, ACP4, ACP5, ALPI, ALPL, CDC14A, CDC14B, CDC25A, CDC25B, CDC25C, CDKN3, CTDP1, CTDSP1, CTDSPL, DUSP1, DUSP10, DUSP14, DUSP15, DUSP18, DUSP2, DUSP22, DUSP26, DUSP3, DUSP4, DUSP5, DUSP6, DUSP7, DUSP9, EYA1, EYA2, EYA3, MTMR4, PDP1, PDP2, PDXP, PGAM5, PGP, PHLPP1, PHLPP2, PPM1A, PPM1B, PPM1D, PPM1E, PPM1F, PPM1G, PPM1H, PPM1K, PPM1L, PPM1M, PPP1CA
2. PPP1CB, PPP1CC, PPP2CA, PPP2CB, PPP3CA, PPP3CB, PPP4C, PPP5C, PPP6C, PTEN, PTP4A3, PTPN1, PTPN11, PTPN12, PTPN13, PTPN14, PTPN18, PTPN2, PTPN22, PTPN23, PTPN3, PTPN4, PTPN5, PTPN6, PTPN7, PTPN9, PTPRA, PTPRB, PTPRC, PTPRD, PTPRE, PTPRF, PTPRG, PTPRH, PTPRJ, PTPRK, PTPRM, PTPRO, PTPRR, PTPRS, PTPRT, PTPRU, PTPRZ1, PXYLP1, RPAP2, SCP2, SCPEP1, SSH1, SSH2, SSH3
3. SSU72, SYCP1, SYCP3, UBASH3A, UBASH3B